Curated chemical-gene interactions, Comparative Toxicogenomics Database
Organism: Mus musculus

Interactions in context:
- ABCB1A protein affects the susceptibility to the compound (PMID 33171190)
- [ABCB1A protein affects the susceptibility to the compound] which affects the expression of S100B protein (PMID 33171190)
- ABCG2 protein affects the susceptibility to the compound (PMID 33171190)

Effects on cell and tissue processes:
- ABCB1A protein affects the reaction [the compound results in increased apoptotic chromosome condensation], in Dentate Gyrus (PMID 33171190)
- ABCC2 protein affects the reaction [the compound results in increased apoptotic chromosome condensation], in Dentate Gyrus (PMID 33171190)
- ABCG2 protein affects the reaction [the compound results in increased apoptotic chromosome condensation], in Dentate Gyrus (PMID 33171190)
- the compound results in increased apoptotic chromosome condensation, in Dentate Gyrus (PMID 33171190)
- ABCB1A protein affects the reaction [the compound results in decreased behavioral response to acetic acid induced pain], in Body Regions (PMID 33171190)
- ABCC2 protein affects the reaction [the compound results in decreased behavioral response to acetic acid induced pain], in Body Regions (PMID 33171190)
- ABCG2 protein affects the reaction [the compound results in decreased behavioral response to acetic acid induced pain], in Body Regions (PMID 33171190)
- the compound results in decreased behavioral response to acetic acid induced pain, in Body Regions (PMID 33171190)
- [ABCB1A protein affects the susceptibility to the compound] which affects heart contraction, in Heart (PMID 33171190)
- [ABCG2 protein affects the susceptibility to the compound] which affects heart contraction, in Heart (PMID 33171190)
- ABCB1A protein affects the reaction [the compound results in increased inflammatory response], in Dentate Gyrus (PMID 33171190)
- ABCC2 protein affects the reaction [the compound inhibits the reaction [Carrageenan results in increased inflammatory response]], in Foot (PMID 33171190)
- ABCC2 protein affects the reaction [the compound results in increased inflammatory response], in Dentate Gyrus (PMID 33171190)
- ABCG2 protein affects the reaction [the compound inhibits the reaction [Carrageenan results in increased inflammatory response]], in Foot (PMID 33171190)
- ABCG2 protein affects the reaction [the compound results in increased inflammatory response], in Dentate Gyrus (PMID 33171190)
- the compound inhibits the reaction [Carrageenan results in increased inflammatory response], in Foot (PMID 33171190)
- the compound results in increased inflammatory response, in Dentate Gyrus (PMID 33171190)
- [ABCB1A protein affects the susceptibility to the compound] which affects regulation of heart rate, in Heart (PMID 33171190)

Compound: mesaconitine (MeSH C019470)
